Target: RLN3
Organism: Homo sapiens
Identifier: Q8WXF3
Protein name: Relaxin-3

Regulation collected from pathway and interaction resources:
- E2F4 (Transcription factor E2F4) regulates transcription of RLN3 [HTRIdb; PMID 17531812]

Intercellular roles and location: extracellular, ligand, receptor, secreted